# yybP-ykoY regulon

Organism: Shewanella piezotolerans WP3
Source: RegPrecise 3
Regulator type: RNA regulatory element
Size: 1 genes in 1 operons
Method: comparative genomics reconstruction; positions are relative to the first gene's start codon

Regulated operons:
Operon COG2119
  Element: GCTCTGCTTCAGGGG... at -168 (score 52.3)
  COG2119 (swp_4428): Predicted memrane protein, COG2119

Regulator family: RF00080
Regulog: yybP-ykoY - Shewanellaceae
